Category: Transient Ischemic Attack
Organism: Homo sapiens
Source: DisGeNet, disease

Members (10):
1. ADORA1, BAD, C3, CASP9, CYCS, HTRA2, ILK, NDRG2, SOD1, SOD2